PCP (cpd01685) in ModelSEED biochemistry

formula C6Cl5O, charge -1, mass 263.0; SMILES [O-]c1c(Cl)c(Cl)c(Cl)c(Cl)c1Cl; InChIKey IZUPBVBPLAPZRR-UHFFFAOYSA-M

Synonyms: 2,3,4,5,6-pentachlorobenzen-1-olate; Pentachlorophenol; pentachlorophenol; pentachlorophenolate; pentachlorophenolate anion; pentachlorophenolate(1-); pentachlorophenoxide

KEGG C02575; MetaCyc PENTACHLOROPHENOL; ChEBI 58217

Consumed in:
- 2 NADPH + O2 + 2 H+ + PCP => 2 NADP + Cl- + Tetrachlorohydroquinone (rxn02799, EC 1.14.13.50)
- 2 NADPH + O2 + H+ + PCP => H2O + 2 NADP + Cl- + Tetrachlorohydroquinone (rxn06545, EC 1.14.13.50)
- NADPH + O2 + H+ + PCP => H2O + NADP + Cl- + Chloranil (rxn42249)